Gal-alpha1->3(Fuc-alpha1->2)Gal-beta1->3GlcNAc-beta1->3LacCer (cpd12833) in ModelSEED biochemistry

formula C57H99N2O32R, charge 0, mass 1324.0; SMILES *C(=O)N[C@@H](CO[C@@H]1O[C@H](CO)[C@@H](O[C@@H]2O[C@H](CO)[C@H](O)[C@H](O[C@@H]3O[C@H](CO)[C@@H](O)[C@H](O[C@@H]4O[C@H](CO)[C@H](O)[C@H](O[C@H]5O[C@H](CO)[C@H](O)[C@H](O)[C@H]5O)[C@H]4O[C@@H]4O[C@@H](C)[C@@H](O)[C@@H](O)[C@@H]4O)[C@H]3NC(C)=O)[C@H]2O)[C@H](O)[C@H]1O)[C@H](O)/C=C/CCCCCCCCCCCCC

KEGG C06130; BiGG galfucgalacglcgalgluside_hs

Formed in:
- alpha-D-Galactosyl-1,3-D-galactosylbeta-1,4-N-acetyglucosaminyl- glycopeptide <=> Gal-alpha1->3(Fuc-alpha1->2)Gal-beta1->3GlcNAc-beta1->3LacCer (rxn06747)
Consumed in:
- UDP + H+ + Gal-alpha1->3(Fuc-alpha1->2)Gal-beta1->3GlcNAc-beta1->3LacCer <=> UDP-galactose + Fuc-alpha1->2Gal-beta1->3GlcNAc-beta1->3Gal-beta1->4Glc-beta1-1'Cer (rxn06856)